Organism: Saccharomyces cerevisiae S288C
EC: 4.3.1.17, 4.3.1.19
Location: Mitochondrion
General function: Involved in catalytic activity
Specific function: L-serine = pyruvate + NH(3)

Pathways
serine metabolism (PW002402); Glycine, serine and threonine metabolism (ec00260); Valine, leucine and isoleucine biosynthesis (ec00290)

Reactions
L-Serine => water + hydron + 2-aminoprop-2-enoate
L-Serine => Pyruvic acid + Ammonium
L-Threonine => Ammonium + 2-Ketobutyric acid

Metabolites
2-Ketobutyric acid; Ammonia; L-Serine; Pyruvic acid; L-Threonine; Ammonium; hydron; water; 2-aminoprop-2-enoate

Gene Ontology
Function: binding; cofactor binding; pyridoxal phosphate binding; catalytic activity
Process: cellular metabolic process; cellular amino acid and derivative metabolic process; cellular amino acid metabolic process; metabolic process

References
PMID 1628804, PMID 1574125, PMID 14562095, PMID 14562106

Protein: Catabolic L-serine/threonine dehydratase (CHA1, YCL064C, UniProt P25379); also called L-serine dehydratase, L-serine deaminase, L-threonine dehydratase, L-threonine deaminase